EC 3.6.1.77: Nudt19 (BRENDA)

Protein:
- Homo sapiens [Sharma 2020]

Natural substrates and products:
- coenzyme A + H2O -> adenosine 3',5'-bisphosphate + 4'-phosphopantetheine; Homo sapiens [Sharma 2020]

Substrates and products:
- CoA ester + H2O -> ?; Homo sapiens [Sharma 2020]
- dephospho-CoA + H2O -> ?; Homo sapiens [Sharma 2020]

Source tissue:
- HEK-293T cell; Homo sapiens [Sharma 2020]

Cloning:
- expressed in Escherichia coli BL21(DE3) cells; Homo sapiens [Sharma 2020]

Purification:
- Ni-NTA column chromatography, HiTrap column chromatography, and Sephacryl S-200 gel filtration; Homo sapiens [Sharma 2020]

Names used:
- Nudt19; Homo sapiens [Sharma 2020]
- Nudt7; Homo sapiens [Sharma 2020]
- Nudt8; Homo sapiens [Sharma 2020]

References:
[Sharma 2020] Sharma, S.; Grudzien-Nogalska, E.; Hamilton, K.; Jiao, X.; Yang, J.; Tong, L.; Kiledjian, M. Mammalian Nudix proteins cleave nucleotide metabolite caps on RNAs (2020), Nucleic Acids Res., 48, 6788-6798.